An enzyme class
Reactions measured:
- UDPglucuronate <-> CO2 + UDPxylose
- UDPglucuronate <-> CO2 + UDP-D-xylose

EC 4.1.1.35, UDP-glucuronate decarboxylase (SABIO-RK enzyme)
Other names: UDP-D-glucuronate carboxy-lyase (UDP-D-xylose-forming); uridine-diphosphoglucuronate decarboxylase; UDP-D-glucuronate carboxy-lyase
Class: Lyases > Carbon-carbon lyases > carboxy-lyases